Rienksma2014 - Genome-scale constraint-based metabolic model of M.tuberculosis (BioModels MODEL1411110000): Starch and sucrose metabolism
Organism: Mycobacterium tuberculosis
18 reactions and 16 genes.

reaction | equation | compartment | EC | gene rule | PMID
R01557 | Maltose ⇌ alpha,alpha-Trehalose | cytoplasm | 5.4.99.- | Rv0126 | -
R00948 | ATP + D-Glucose 1-phosphate ⇌ Diphosphate + ADP-glucose | cytoplasm | 2.7.7.27 | Rv1213 | -
R02421 | ADP-glucose ⇌ ADP + Amylose monomer | cytoplasm | 2.4.1.21 | Rv3032 or Rv1212c | -
MNXR80417 | Amylose monomer → D-glucan monomer | cytoplasm | 2.4.1.18 | Rv1326c | -
MNXR86764 | Water + 2 D-glucan monomer → alpha,alpha-Trehalose | cytoplasm | - | Rv1563c or Rv1562c | -
GLGP | 2 Orthophosphate + Amylose monomer + D-glucan monomer → 2 D-Glucose 6-phosphate | cytoplasm | 2.4.1.1 | Rv1328 | -
R02737 | UDP-glucose + D-Glucose 6-phosphate → alpha,alpha-Trehalose 6-phosphate + UDP | cytoplasm | 2.4.1.15 | Rv3490 | -
R02778 | Water + alpha,alpha-Trehalose 6-phosphate → Orthophosphate + alpha,alpha-Trehalose | cytoplasm | 3.1.3.12 | Rv2006 or Rv3372 | -
R00292 | UDP-glucose ⇌ UDP + Amylose monomer | cytoplasm | 2.4.1.11 | Rv3032 | -
R00801 | Water + Sucrose → D-Glucose + D-Fructose | cytoplasm | 3.2.1.20 | Rv2471 | -
R00307 | D-Fructose ⇌ D-Glucose | cytoplasm | 5.3.1.5 | - | -
GLUCA | D-Glucose → Water + D-glucan monomer | cytoplasm | - | - | -
R00877 | D-Fructose ⇌ D-Mannose | cytoplasm | 5.3.1.7 | - | -
R00028 | Water + Maltose → 2 D-Glucose | cytoplasm | 3.2.1.20 | Rv2471 | -
R00306 | Water + Cellobiose → 2 D-Glucose | cytoplasm | 3.2.1.21 | Rv0186 | -
R00772 | D-Mannose 6-phosphate ⇌ D-Fructose 6-phosphate | cytoplasm | 5.3.1.8 | Rv3255c | -
MNXR86162 | Orthophosphate + Maltose → Water + Maltose 6-phosphate | cytoplasm | 2.7.1.69 | Rv0125 | -
GLGE | Maltose 6-phosphate → Orthophosphate + 2 D-glucan monomer | cytoplasm | - | Rv1327c | -

Genes: Rv3490, Rv2006, Rv3372, Rv1563c, Rv1562c, Rv0126, Rv1213, Rv1326c, Rv1327c, Rv1328, Rv2471, Rv0186, Rv3255c, Rv0125, Rv3032, Rv1212c